Candidate Homo sapiens genes, from OCR of the figure and alias matching: IL1B, PYY, CCK

Caption: The gut–brain axis communication is bidirectional and mediated by several pathways. This communication is performed through hormonal (hypothalamic–pituitary–adrenal axis), metabolic (short-chain fatty acids and neurotransmitters), and immunologic pathways. Moreover, the gut microbiome interacts with the brain through the enteric nervous system and vagus nerve, which can be influenced either by the gut microbiota itself or indirectly through a local effect on the pathway by neuroactive compounds (eg, noradrenaline, serotonin, dopamine, tryptophan, and short-chain fatty acid).
Paper: Glioma and the gut–brain axis: opportunities and future perspectives. Antonio Dono, et al. Neurooncol Adv. 2022 Jan-Dec;4(1):vdac054. PMC9113089, F2
Pathway figure: Glioma and the gut–brain axis: opportunities and future perspectives
